Reaction: FADH2 + 2 H(+) + 3-Hydroxyoctadecadienoyl Coenzyme A = FAD + (9Z,12Z)-octadecadienoyl-CoA + H2O
Mass and charge balanced.

The same reaction in each source database:
- BiGG: Flavin adenine dinucleotide reduced + 3-Hydroxyoctadecadienoyl Coenzyme A = Flavin adenine dinucleotide oxidized + H2O H2O + Linoleic coenzyme A

Names: Fatty Acid Beta Oxidation (C18:2->C18:2Oh), Mitochondrial

Source identifiers: BiGG FAOXC182C182OHm
MetaNetX MNXR157371
